3-oxopropanoyl-CoA + H2O = 3-oxopropanoate + CoA + H(+)
Rhea reaction RHEA:45156

Participants:
- 3-oxopropanoyl-CoA [3-oxopropanoyl-CoA(4−)]: CHEBI:84996; formula C24H34N7O18P3S, charge -4; SMILES CC(C)(COP(=O)([O-])OP(=O)([O-])OC[C@H]1O[C@@H](n2cnc3c(N)ncnc32)[C@H](O)[C@@H]1OP(=O)([O-])[O-])[C@@H](O)C(=O)NCCC(=O)NCCSC(=O)CC=O
- H2O [water]: CHEBI:15377; formula H2O, charge 0; SMILES O
- 3-oxopropanoate: CHEBI:33190; formula C3H3O3, charge -1; SMILES O=CCC(=O)[O-]
- CoA [coenzyme A(4−)]: CHEBI:57287; formula C21H32N7O16P3S, charge -4; SMILES CC(C)(COP(=O)([O-])OP(=O)([O-])OC[C@H]1O[C@@H](n2cnc3c(N)ncnc32)[C@H](O)[C@@H]1OP(=O)([O-])[O-])[C@@H](O)C(=O)NCCC(=O)NCCS
- H(+) [hydron]: CHEBI:15378; formula H, charge 1; SMILES [H+]
Reaction SMILES (left to right): CC(C)(COP(=O)([O-])OP(=O)([O-])OC[C@H]1O[C@@H](N2C=NC3=C2N=CN=C3N)[C@H](O)[C@@H]1OP(=O)([O-])[O-])[C@@H](O)C(=O)NCCC(=O)NCCSC(=O)CC=O.[H]O[H]>>[H]C(=O)CC(=O)[O-].CC(C)(COP(=O)([O-])OP(=O)([O-])OC[C@H]1O[C@@H](N2C=NC3=C2N=CN=C3N)[C@H](O)[C@@H]1OP(=O)([O-])[O-])[C@@H](O)C(=O)NCCC(=O)NCCS.[H+]
Status: approved, chemically balanced.
Gene Ontology function: GO:0141126 short-chain fatty acyl-CoA hydrolase activity
Cross-references: MetaCyc RXN-16012; KEGG R10947
Comment: RHEA:45156 part of RHEA:45144
Specific form of: a short-chain fatty acyl-CoA + H2O = a short-chain fatty acid + CoA + H(+) (RHEA:68180)

Enzymes curated in Swiss-Prot (1 proteins, 1 organisms):
- Ruegeria pomeroyi (strain ATCC 700808 / DSM 15171 / DSS-3) (Silicibacter pomeroyi): dmdD, Methylthioacryloyl-CoA hydratase (Q5LLW6; physiological direction left-to-right; experimental; PMID:23704947)

Literature: PMID:23704947
